MNXR172909: trans-aconitate 2-methyltransferase

Reaction: S-adenosyl-L-homocysteine + Unknown = citrate + (S)-S-adenosyl-L-methionine
Not balanced or not checked.
Compounds:
- S-adenosyl-L-homocysteine (MNXM1102167; chebi:57856), C14H20N6O5S, charge 0, SMILES NC1=NC=NC2=C1N=CN2[C@@H]1O[C@H](CSCC[C@H]([NH3+])C(=O)[O-])[C@@H](O)[C@H]1O
- Unknown (MNXM1104963; sabiorkM:7)
- citrate (MNXM1107752; chebi:16947), C6H5O7, charge -3, SMILES O=C([O-])CC(O)(CC(=O)[O-])C(=O)[O-]
- (S)-S-adenosyl-L-methionine (MNXM1363766; chebi:142094), C15H23N6O5S, charge 1, SMILES C[S@@+](CC[C@H]([NH3+])C(=O)[O-])C[C@H]1O[C@@H](N2C=NC3=C2N=CN=C3N)[C@H](O)[C@@H]1O
EC numbers: 2.1.1.144 (trans-aconitate 2-methyltransferase); 2.1.1.145 (trans-aconitate 3-methyltransferase)

The same reaction in each source database:
- SABIO-RK 15136: S-Adenosyl-L-methionine + Citrate = Unknown + S-Adenosyl-L-homocysteine
